# KCT2
Organism: Homo sapiens
Identifier: Q8NC54
Protein name: Keratinocyte-associated transmembrane protein 2

Regulation collected from pathway and interaction resources:
1. FOXP3 (Forkhead box protein P3) regulates transcription of KCT2 [HTRIdb; PMID 20554955]

Intercellular roles and location: cell surface, plasma membrane transmembrane, transmembrane, transmembrane predicted